2,4,5,2',5'-pentachlorobiphenyl (part 12 of 17)
Mus musculus, Comparative Toxicogenomics Database, MeSH C009828

- [2,4,4'-trichlorobiphenyl co-treated with 2,5,2',5'-tetrachlorobiphenyl co-treated with 2,4,5,2',5'-pentachlorobiphenyl co-treated with 2,2',3',4,4',5-hexachlorobiphenyl co-treated with 2,4,5,2',4',5'-hexachlorobiphenyl co-treated with PCB 180] results in increased expression of PHIP mRNA (PMID 25510870)
- [2,4,4'-trichlorobiphenyl co-treated with 2,5,2',5'-tetrachlorobiphenyl co-treated with 2,4,5,2',5'-pentachlorobiphenyl co-treated with 2,2',3',4,4',5-hexachlorobiphenyl co-treated with 2,4,5,2',4',5'-hexachlorobiphenyl co-treated with PCB 180] results in decreased expression of PHLDB3 mRNA (PMID 25510870)
- [2,4,4'-trichlorobiphenyl co-treated with 2,5,2',5'-tetrachlorobiphenyl co-treated with 2,4,5,2',5'-pentachlorobiphenyl co-treated with 2,2',3',4,4',5-hexachlorobiphenyl co-treated with 2,4,5,2',4',5'-hexachlorobiphenyl co-treated with PCB 180] results in increased expression of PHXR4 mRNA (PMID 25510870)
- [2,4,4'-trichlorobiphenyl co-treated with 2,5,2',5'-tetrachlorobiphenyl co-treated with 2,4,5,2',5'-pentachlorobiphenyl co-treated with 2,2',3',4,4',5-hexachlorobiphenyl co-treated with 2,4,5,2',4',5'-hexachlorobiphenyl co-treated with PCB 180] results in decreased expression of PHYHIP mRNA (PMID 25510870)
- [2,4,4'-trichlorobiphenyl co-treated with 2,5,2',5'-tetrachlorobiphenyl co-treated with 2,4,5,2',5'-pentachlorobiphenyl co-treated with 2,2',3',4,4',5-hexachlorobiphenyl co-treated with 2,4,5,2',4',5'-hexachlorobiphenyl co-treated with PCB 180] results in increased expression of PIDD1 mRNA (PMID 25510870)
- [2,4,4'-trichlorobiphenyl co-treated with 2,5,2',5'-tetrachlorobiphenyl co-treated with 2,4,5,2',5'-pentachlorobiphenyl co-treated with 2,2',3',4,4',5-hexachlorobiphenyl co-treated with 2,4,5,2',4',5'-hexachlorobiphenyl co-treated with PCB 180] results in increased expression of PIK3CG mRNA (PMID 25510870)
- [2,4,4'-trichlorobiphenyl co-treated with 2,5,2',5'-tetrachlorobiphenyl co-treated with 2,4,5,2',5'-pentachlorobiphenyl co-treated with 2,2',3',4,4',5-hexachlorobiphenyl co-treated with 2,4,5,2',4',5'-hexachlorobiphenyl co-treated with PCB 180] results in decreased expression of PILRB2 mRNA (PMID 25510870)
- [2,4,4'-trichlorobiphenyl co-treated with 2,5,2',5'-tetrachlorobiphenyl co-treated with 2,4,5,2',5'-pentachlorobiphenyl co-treated with 2,2',3',4,4',5-hexachlorobiphenyl co-treated with 2,4,5,2',4',5'-hexachlorobiphenyl co-treated with PCB 180] results in increased expression of PIMREG mRNA (PMID 25510870)
- [2,4,4'-trichlorobiphenyl co-treated with 2,5,2',5'-tetrachlorobiphenyl co-treated with 2,4,5,2',5'-pentachlorobiphenyl co-treated with 2,2',3',4,4',5-hexachlorobiphenyl co-treated with 2,4,5,2',4',5'-hexachlorobiphenyl co-treated with PCB 180] results in decreased expression of PIP5K1C mRNA (PMID 25510870)
- [2,4,4'-trichlorobiphenyl co-treated with 2,5,2',5'-tetrachlorobiphenyl co-treated with 2,4,5,2',5'-pentachlorobiphenyl co-treated with 2,2',3',4,4',5-hexachlorobiphenyl co-treated with 2,4,5,2',4',5'-hexachlorobiphenyl co-treated with PCB 180] results in increased expression of PIRA7 mRNA (PMID 25510870)
- [2,4,4'-trichlorobiphenyl co-treated with 2,5,2',5'-tetrachlorobiphenyl co-treated with 2,4,5,2',5'-pentachlorobiphenyl co-treated with 2,2',3',4,4',5-hexachlorobiphenyl co-treated with 2,4,5,2',4',5'-hexachlorobiphenyl co-treated with PCB 180] results in decreased expression of PITPNM1 mRNA (PMID 25510870)
- [2,4,4'-trichlorobiphenyl co-treated with 2,5,2',5'-tetrachlorobiphenyl co-treated with 2,4,5,2',5'-pentachlorobiphenyl co-treated with 2,2',3',4,4',5-hexachlorobiphenyl co-treated with 2,4,5,2',4',5'-hexachlorobiphenyl co-treated with PCB 180] results in increased expression of PJVK mRNA (PMID 25510870)
- [2,4,4'-trichlorobiphenyl co-treated with 2,5,2',5'-tetrachlorobiphenyl co-treated with 2,4,5,2',5'-pentachlorobiphenyl co-treated with 2,2',3',4,4',5-hexachlorobiphenyl co-treated with 2,4,5,2',4',5'-hexachlorobiphenyl co-treated with PCB 180] results in decreased expression of PLA2G2E mRNA (PMID 25510870)
- [2,4,4'-trichlorobiphenyl co-treated with 2,5,2',5'-tetrachlorobiphenyl co-treated with 2,4,5,2',5'-pentachlorobiphenyl co-treated with 2,2',3',4,4',5-hexachlorobiphenyl co-treated with 2,4,5,2',4',5'-hexachlorobiphenyl co-treated with PCB 180] results in increased expression of PLAGL1 mRNA (PMID 25510870)
- [2,4,4'-trichlorobiphenyl co-treated with 2,5,2',5'-tetrachlorobiphenyl co-treated with 2,4,5,2',5'-pentachlorobiphenyl co-treated with 2,2',3',4,4',5-hexachlorobiphenyl co-treated with 2,4,5,2',4',5'-hexachlorobiphenyl co-treated with PCB 180] results in decreased expression of PLCB4 mRNA (PMID 25510870)
- [2,4,4'-trichlorobiphenyl co-treated with 2,5,2',5'-tetrachlorobiphenyl co-treated with 2,4,5,2',5'-pentachlorobiphenyl co-treated with 2,2',3',4,4',5-hexachlorobiphenyl co-treated with 2,4,5,2',4',5'-hexachlorobiphenyl co-treated with PCB 180] results in decreased expression of PLCD3 mRNA (PMID 25510870)
- [2,4,4'-trichlorobiphenyl co-treated with 2,5,2',5'-tetrachlorobiphenyl co-treated with 2,4,5,2',5'-pentachlorobiphenyl co-treated with 2,2',3',4,4',5-hexachlorobiphenyl co-treated with 2,4,5,2',4',5'-hexachlorobiphenyl co-treated with PCB 180] results in increased expression of PLCG1 mRNA (PMID 25510870)
- [2,4,4'-trichlorobiphenyl co-treated with 2,5,2',5'-tetrachlorobiphenyl co-treated with 2,4,5,2',5'-pentachlorobiphenyl co-treated with 2,2',3',4,4',5-hexachlorobiphenyl co-treated with 2,4,5,2',4',5'-hexachlorobiphenyl co-treated with PCB 180] results in decreased expression of PLCH2 mRNA (PMID 25510870)
- [2,4,4'-trichlorobiphenyl co-treated with 2,5,2',5'-tetrachlorobiphenyl co-treated with 2,4,5,2',5'-pentachlorobiphenyl co-treated with 2,2',3',4,4',5-hexachlorobiphenyl co-treated with 2,4,5,2',4',5'-hexachlorobiphenyl co-treated with PCB 180] results in decreased expression of PLCXD3 mRNA (PMID 25510870)
- [2,4,4'-trichlorobiphenyl co-treated with 2,5,2',5'-tetrachlorobiphenyl co-treated with 2,4,5,2',5'-pentachlorobiphenyl co-treated with 2,2',3',4,4',5-hexachlorobiphenyl co-treated with 2,4,5,2',4',5'-hexachlorobiphenyl co-treated with PCB 180] results in decreased expression of PLEKHA1 mRNA (PMID 25510870)
- [2,4,4'-trichlorobiphenyl co-treated with 2,5,2',5'-tetrachlorobiphenyl co-treated with 2,4,5,2',5'-pentachlorobiphenyl co-treated with 2,2',3',4,4',5-hexachlorobiphenyl co-treated with 2,4,5,2',4',5'-hexachlorobiphenyl co-treated with PCB 180] results in increased expression of PLEKHA6 mRNA (PMID 25510870)
- [2,4,4'-trichlorobiphenyl co-treated with 2,5,2',5'-tetrachlorobiphenyl co-treated with 2,4,5,2',5'-pentachlorobiphenyl co-treated with 2,2',3',4,4',5-hexachlorobiphenyl co-treated with 2,4,5,2',4',5'-hexachlorobiphenyl co-treated with PCB 180] results in decreased expression of PLEKHB1 mRNA (PMID 25510870)
- [2,4,4'-trichlorobiphenyl co-treated with 2,5,2',5'-tetrachlorobiphenyl co-treated with 2,4,5,2',5'-pentachlorobiphenyl co-treated with 2,2',3',4,4',5-hexachlorobiphenyl co-treated with 2,4,5,2',4',5'-hexachlorobiphenyl co-treated with PCB 180] results in decreased expression of PLEKHD1 mRNA (PMID 25510870)
- [2,4,4'-trichlorobiphenyl co-treated with 2,5,2',5'-tetrachlorobiphenyl co-treated with 2,4,5,2',5'-pentachlorobiphenyl co-treated with 2,2',3',4,4',5-hexachlorobiphenyl co-treated with 2,4,5,2',4',5'-hexachlorobiphenyl co-treated with PCB 180] results in decreased expression of PLEKHG6 mRNA (PMID 25510870)
- [2,4,4'-trichlorobiphenyl co-treated with 2,5,2',5'-tetrachlorobiphenyl co-treated with 2,4,5,2',5'-pentachlorobiphenyl co-treated with 2,2',3',4,4',5-hexachlorobiphenyl co-treated with 2,4,5,2',4',5'-hexachlorobiphenyl co-treated with PCB 180] results in increased expression of PLK1 mRNA (PMID 25510870)
- [2,4,4'-trichlorobiphenyl co-treated with 2,5,2',5'-tetrachlorobiphenyl co-treated with 2,4,5,2',5'-pentachlorobiphenyl co-treated with 2,2',3',4,4',5-hexachlorobiphenyl co-treated with 2,4,5,2',4',5'-hexachlorobiphenyl co-treated with PCB 180] results in decreased expression of PLN mRNA (PMID 25510870)
- [2,4,4'-trichlorobiphenyl co-treated with 2,5,2',5'-tetrachlorobiphenyl co-treated with 2,4,5,2',5'-pentachlorobiphenyl co-treated with 2,2',3',4,4',5-hexachlorobiphenyl co-treated with 2,4,5,2',4',5'-hexachlorobiphenyl co-treated with PCB 180] results in increased expression of PLPBP mRNA (PMID 25510870)
- [2,4,4'-trichlorobiphenyl co-treated with 2,5,2',5'-tetrachlorobiphenyl co-treated with 2,4,5,2',5'-pentachlorobiphenyl co-treated with 2,2',3',4,4',5-hexachlorobiphenyl co-treated with 2,4,5,2',4',5'-hexachlorobiphenyl co-treated with PCB 180] results in increased expression of PLPPR1 mRNA (PMID 25510870)
- [2,4,4'-trichlorobiphenyl co-treated with 2,5,2',5'-tetrachlorobiphenyl co-treated with 2,4,5,2',5'-pentachlorobiphenyl co-treated with 2,2',3',4,4',5-hexachlorobiphenyl co-treated with 2,4,5,2',4',5'-hexachlorobiphenyl co-treated with PCB 180] results in increased expression of PLPPR3 mRNA (PMID 25510870)
- [2,4,4'-trichlorobiphenyl co-treated with 2,5,2',5'-tetrachlorobiphenyl co-treated with 2,4,5,2',5'-pentachlorobiphenyl co-treated with 2,2',3',4,4',5-hexachlorobiphenyl co-treated with 2,4,5,2',4',5'-hexachlorobiphenyl co-treated with PCB 180] results in increased expression of PLXNA2 mRNA (PMID 25510870)
- [2,4,4'-trichlorobiphenyl co-treated with 2,5,2',5'-tetrachlorobiphenyl co-treated with 2,4,5,2',5'-pentachlorobiphenyl co-treated with 2,2',3',4,4',5-hexachlorobiphenyl co-treated with 2,4,5,2',4',5'-hexachlorobiphenyl co-treated with PCB 180] results in increased expression of PLXNA3 mRNA (PMID 25510870)
- [2,4,4'-trichlorobiphenyl co-treated with 2,5,2',5'-tetrachlorobiphenyl co-treated with 2,4,5,2',5'-pentachlorobiphenyl co-treated with 2,2',3',4,4',5-hexachlorobiphenyl co-treated with 2,4,5,2',4',5'-hexachlorobiphenyl co-treated with PCB 180] results in decreased expression of PLXNA4OS1 mRNA (PMID 25510870)
- [2,4,4'-trichlorobiphenyl co-treated with 2,5,2',5'-tetrachlorobiphenyl co-treated with 2,4,5,2',5'-pentachlorobiphenyl co-treated with 2,2',3',4,4',5-hexachlorobiphenyl co-treated with 2,4,5,2',4',5'-hexachlorobiphenyl co-treated with PCB 180] results in increased expression of PLXNC1 mRNA (PMID 25510870)
- [2,4,4'-trichlorobiphenyl co-treated with 2,5,2',5'-tetrachlorobiphenyl co-treated with 2,4,5,2',5'-pentachlorobiphenyl co-treated with 2,2',3',4,4',5-hexachlorobiphenyl co-treated with 2,4,5,2',4',5'-hexachlorobiphenyl co-treated with PCB 180] results in decreased expression of PNCK mRNA (PMID 25510870)
- [2,4,4'-trichlorobiphenyl co-treated with 2,5,2',5'-tetrachlorobiphenyl co-treated with 2,4,5,2',5'-pentachlorobiphenyl co-treated with 2,2',3',4,4',5-hexachlorobiphenyl co-treated with 2,4,5,2',4',5'-hexachlorobiphenyl co-treated with PCB 180] results in increased expression of PNISR mRNA (PMID 25510870)
- [2,4,4'-trichlorobiphenyl co-treated with 2,5,2',5'-tetrachlorobiphenyl co-treated with 2,4,5,2',5'-pentachlorobiphenyl co-treated with 2,2',3',4,4',5-hexachlorobiphenyl co-treated with 2,4,5,2',4',5'-hexachlorobiphenyl co-treated with PCB 180] results in increased expression of PNLIP mRNA (PMID 25510870)
- [2,4,4'-trichlorobiphenyl co-treated with 2,5,2',5'-tetrachlorobiphenyl co-treated with 2,4,5,2',5'-pentachlorobiphenyl co-treated with 2,2',3',4,4',5-hexachlorobiphenyl co-treated with 2,4,5,2',4',5'-hexachlorobiphenyl co-treated with PCB 180] results in decreased expression of PNPLA5 mRNA (PMID 25510870)
- [2,4,4'-trichlorobiphenyl co-treated with 2,5,2',5'-tetrachlorobiphenyl co-treated with 2,4,5,2',5'-pentachlorobiphenyl co-treated with 2,2',3',4,4',5-hexachlorobiphenyl co-treated with 2,4,5,2',4',5'-hexachlorobiphenyl co-treated with PCB 180] results in increased expression of POLA1 mRNA (PMID 25510870)
- [2,4,4'-trichlorobiphenyl co-treated with 2,5,2',5'-tetrachlorobiphenyl co-treated with 2,4,5,2',5'-pentachlorobiphenyl co-treated with 2,2',3',4,4',5-hexachlorobiphenyl co-treated with 2,4,5,2',4',5'-hexachlorobiphenyl co-treated with PCB 180] results in increased expression of POLA2 mRNA (PMID 25510870)
- [2,4,4'-trichlorobiphenyl co-treated with 2,5,2',5'-tetrachlorobiphenyl co-treated with 2,4,5,2',5'-pentachlorobiphenyl co-treated with 2,2',3',4,4',5-hexachlorobiphenyl co-treated with 2,4,5,2',4',5'-hexachlorobiphenyl co-treated with PCB 180] results in increased expression of POLE mRNA (PMID 25510870)
- [2,4,4'-trichlorobiphenyl co-treated with 2,5,2',5'-tetrachlorobiphenyl co-treated with 2,4,5,2',5'-pentachlorobiphenyl co-treated with 2,2',3',4,4',5-hexachlorobiphenyl co-treated with 2,4,5,2',4',5'-hexachlorobiphenyl co-treated with PCB 180] results in increased expression of POLE2 mRNA (PMID 25510870)
- [2,4,4'-trichlorobiphenyl co-treated with 2,5,2',5'-tetrachlorobiphenyl co-treated with 2,4,5,2',5'-pentachlorobiphenyl co-treated with 2,2',3',4,4',5-hexachlorobiphenyl co-treated with 2,4,5,2',4',5'-hexachlorobiphenyl co-treated with PCB 180] results in increased expression of POLQ mRNA (PMID 25510870)
- [2,4,4'-trichlorobiphenyl co-treated with 2,5,2',5'-tetrachlorobiphenyl co-treated with 2,4,5,2',5'-pentachlorobiphenyl co-treated with 2,2',3',4,4',5-hexachlorobiphenyl co-treated with 2,4,5,2',4',5'-hexachlorobiphenyl co-treated with PCB 180] results in increased expression of POLR1A mRNA (PMID 25510870)
- [2,4,4'-trichlorobiphenyl co-treated with 2,5,2',5'-tetrachlorobiphenyl co-treated with 2,4,5,2',5'-pentachlorobiphenyl co-treated with 2,2',3',4,4',5-hexachlorobiphenyl co-treated with 2,4,5,2',4',5'-hexachlorobiphenyl co-treated with PCB 180] results in decreased expression of POM121L2 mRNA (PMID 25510870)
- [2,4,4'-trichlorobiphenyl co-treated with 2,5,2',5'-tetrachlorobiphenyl co-treated with 2,4,5,2',5'-pentachlorobiphenyl co-treated with 2,2',3',4,4',5-hexachlorobiphenyl co-treated with 2,4,5,2',4',5'-hexachlorobiphenyl co-treated with PCB 180] results in increased expression of POPDC1 mRNA (PMID 25510870)
- [2,4,4'-trichlorobiphenyl co-treated with 2,5,2',5'-tetrachlorobiphenyl co-treated with 2,4,5,2',5'-pentachlorobiphenyl co-treated with 2,2',3',4,4',5-hexachlorobiphenyl co-treated with 2,4,5,2',4',5'-hexachlorobiphenyl co-treated with PCB 180] results in increased expression of POPDC3 mRNA (PMID 25510870)
- [2,4,4'-trichlorobiphenyl co-treated with 2,5,2',5'-tetrachlorobiphenyl co-treated with 2,4,5,2',5'-pentachlorobiphenyl co-treated with 2,2',3',4,4',5-hexachlorobiphenyl co-treated with 2,4,5,2',4',5'-hexachlorobiphenyl co-treated with PCB 180] results in increased expression of POU5F2 mRNA (PMID 25510870)
- [2,4,4'-trichlorobiphenyl co-treated with 2,5,2',5'-tetrachlorobiphenyl co-treated with 2,4,5,2',5'-pentachlorobiphenyl co-treated with 2,2',3',4,4',5-hexachlorobiphenyl co-treated with 2,4,5,2',4',5'-hexachlorobiphenyl co-treated with PCB 180] results in decreased expression of PPFIA3 mRNA (PMID 25510870)
- [2,4,4'-trichlorobiphenyl co-treated with 2,5,2',5'-tetrachlorobiphenyl co-treated with 2,4,5,2',5'-pentachlorobiphenyl co-treated with 2,2',3',4,4',5-hexachlorobiphenyl co-treated with 2,4,5,2',4',5'-hexachlorobiphenyl co-treated with PCB 180] results in decreased expression of PPFIA4 mRNA (PMID 25510870)
- [2,4,4'-trichlorobiphenyl co-treated with 2,5,2',5'-tetrachlorobiphenyl co-treated with 2,4,5,2',5'-pentachlorobiphenyl co-treated with 2,2',3',4,4',5-hexachlorobiphenyl co-treated with 2,4,5,2',4',5'-hexachlorobiphenyl co-treated with PCB 180] results in increased expression of PPM1E mRNA (PMID 25510870)
- [2,4,4'-trichlorobiphenyl co-treated with 2,5,2',5'-tetrachlorobiphenyl co-treated with 2,4,5,2',5'-pentachlorobiphenyl co-treated with 2,2',3',4,4',5-hexachlorobiphenyl co-treated with 2,4,5,2',4',5'-hexachlorobiphenyl co-treated with PCB 180] results in decreased expression of PPM1J mRNA (PMID 25510870)
- [2,4,4'-trichlorobiphenyl co-treated with 2,5,2',5'-tetrachlorobiphenyl co-treated with 2,4,5,2',5'-pentachlorobiphenyl co-treated with 2,2',3',4,4',5-hexachlorobiphenyl co-treated with 2,4,5,2',4',5'-hexachlorobiphenyl co-treated with PCB 180] results in increased expression of PPNR mRNA (PMID 25510870)
- [2,4,4'-trichlorobiphenyl co-treated with 2,5,2',5'-tetrachlorobiphenyl co-treated with 2,4,5,2',5'-pentachlorobiphenyl co-treated with 2,2',3',4,4',5-hexachlorobiphenyl co-treated with 2,4,5,2',4',5'-hexachlorobiphenyl co-treated with PCB 180] results in decreased expression of PPP1R1B mRNA (PMID 25510870)
- [2,4,4'-trichlorobiphenyl co-treated with 2,5,2',5'-tetrachlorobiphenyl co-treated with 2,4,5,2',5'-pentachlorobiphenyl co-treated with 2,2',3',4,4',5-hexachlorobiphenyl co-treated with 2,4,5,2',4',5'-hexachlorobiphenyl co-treated with PCB 180] results in decreased expression of PPP1R1C mRNA (PMID 25510870)
- [2,4,4'-trichlorobiphenyl co-treated with 2,5,2',5'-tetrachlorobiphenyl co-treated with 2,4,5,2',5'-pentachlorobiphenyl co-treated with 2,2',3',4,4',5-hexachlorobiphenyl co-treated with 2,4,5,2',4',5'-hexachlorobiphenyl co-treated with PCB 180] results in decreased expression of PPP1R3A mRNA (PMID 25510870)
- [2,4,4'-trichlorobiphenyl co-treated with 2,5,2',5'-tetrachlorobiphenyl co-treated with 2,4,5,2',5'-pentachlorobiphenyl co-treated with 2,2',3',4,4',5-hexachlorobiphenyl co-treated with 2,4,5,2',4',5'-hexachlorobiphenyl co-treated with PCB 180] results in increased expression of PPP2R2B mRNA (PMID 25510870)
- [2,4,4'-trichlorobiphenyl co-treated with 2,5,2',5'-tetrachlorobiphenyl co-treated with 2,4,5,2',5'-pentachlorobiphenyl co-treated with 2,2',3',4,4',5-hexachlorobiphenyl co-treated with 2,4,5,2',4',5'-hexachlorobiphenyl co-treated with PCB 180] results in decreased expression of PPTC7 mRNA (PMID 25510870)
- [2,4,4'-trichlorobiphenyl co-treated with 2,5,2',5'-tetrachlorobiphenyl co-treated with 2,4,5,2',5'-pentachlorobiphenyl co-treated with 2,2',3',4,4',5-hexachlorobiphenyl co-treated with 2,4,5,2',4',5'-hexachlorobiphenyl co-treated with PCB 180] results in increased expression of PRAMEL4 mRNA (PMID 25510870)
- [2,4,4'-trichlorobiphenyl co-treated with 2,5,2',5'-tetrachlorobiphenyl co-treated with 2,4,5,2',5'-pentachlorobiphenyl co-treated with 2,2',3',4,4',5-hexachlorobiphenyl co-treated with 2,4,5,2',4',5'-hexachlorobiphenyl co-treated with PCB 180] results in increased expression of PRAMEL48 mRNA (PMID 25510870)
- [2,4,4'-trichlorobiphenyl co-treated with 2,5,2',5'-tetrachlorobiphenyl co-treated with 2,4,5,2',5'-pentachlorobiphenyl co-treated with 2,2',3',4,4',5-hexachlorobiphenyl co-treated with 2,4,5,2',4',5'-hexachlorobiphenyl co-treated with PCB 180] results in increased expression of PRC1 mRNA (PMID 25510870)
- [2,4,4'-trichlorobiphenyl co-treated with 2,5,2',5'-tetrachlorobiphenyl co-treated with 2,4,5,2',5'-pentachlorobiphenyl co-treated with 2,2',3',4,4',5-hexachlorobiphenyl co-treated with 2,4,5,2',4',5'-hexachlorobiphenyl co-treated with PCB 180] results in increased expression of PRCP mRNA (PMID 25510870)
- [2,4,4'-trichlorobiphenyl co-treated with 2,5,2',5'-tetrachlorobiphenyl co-treated with 2,4,5,2',5'-pentachlorobiphenyl co-treated with 2,2',3',4,4',5-hexachlorobiphenyl co-treated with 2,4,5,2',4',5'-hexachlorobiphenyl co-treated with PCB 180] results in increased expression of PRDM13 mRNA (PMID 25510870)
- [2,4,4'-trichlorobiphenyl co-treated with 2,5,2',5'-tetrachlorobiphenyl co-treated with 2,4,5,2',5'-pentachlorobiphenyl co-treated with 2,2',3',4,4',5-hexachlorobiphenyl co-treated with 2,4,5,2',4',5'-hexachlorobiphenyl co-treated with PCB 180] results in increased expression of PRDM8 mRNA (PMID 25510870)
- [2,4,4'-trichlorobiphenyl co-treated with 2,5,2',5'-tetrachlorobiphenyl co-treated with 2,4,5,2',5'-pentachlorobiphenyl co-treated with 2,2',3',4,4',5-hexachlorobiphenyl co-treated with 2,4,5,2',4',5'-hexachlorobiphenyl co-treated with PCB 180] results in increased expression of PRDM9 mRNA (PMID 25510870)
- [2,4,4'-trichlorobiphenyl co-treated with 2,5,2',5'-tetrachlorobiphenyl co-treated with 2,4,5,2',5'-pentachlorobiphenyl co-treated with 2,2',3',4,4',5-hexachlorobiphenyl co-treated with 2,4,5,2',4',5'-hexachlorobiphenyl co-treated with PCB 180] results in increased expression of PRIM1 mRNA (PMID 25510870)
- [2,4,4'-trichlorobiphenyl co-treated with 2,5,2',5'-tetrachlorobiphenyl co-treated with 2,4,5,2',5'-pentachlorobiphenyl co-treated with 2,2',3',4,4',5-hexachlorobiphenyl co-treated with 2,4,5,2',4',5'-hexachlorobiphenyl co-treated with PCB 180] affects the expression of PRIM2 mRNA (PMID 25510870)
- [2,4,4'-trichlorobiphenyl co-treated with 2,5,2',5'-tetrachlorobiphenyl co-treated with 2,4,5,2',5'-pentachlorobiphenyl co-treated with 2,2',3',4,4',5-hexachlorobiphenyl co-treated with 2,4,5,2',4',5'-hexachlorobiphenyl co-treated with PCB 180] results in decreased expression of PRKCE mRNA (PMID 25510870)
- [2,4,4'-trichlorobiphenyl co-treated with 2,5,2',5'-tetrachlorobiphenyl co-treated with 2,4,5,2',5'-pentachlorobiphenyl co-treated with 2,2',3',4,4',5-hexachlorobiphenyl co-treated with 2,4,5,2',4',5'-hexachlorobiphenyl co-treated with PCB 180] results in increased expression of PRM1 mRNA (PMID 25510870)
- [2,4,4'-trichlorobiphenyl co-treated with 2,5,2',5'-tetrachlorobiphenyl co-treated with 2,4,5,2',5'-pentachlorobiphenyl co-treated with 2,2',3',4,4',5-hexachlorobiphenyl co-treated with 2,4,5,2',4',5'-hexachlorobiphenyl co-treated with PCB 180] results in decreased expression of PRMT8 mRNA (PMID 25510870)
- [2,4,4'-trichlorobiphenyl co-treated with 2,5,2',5'-tetrachlorobiphenyl co-treated with 2,4,5,2',5'-pentachlorobiphenyl co-treated with 2,2',3',4,4',5-hexachlorobiphenyl co-treated with 2,4,5,2',4',5'-hexachlorobiphenyl co-treated with PCB 180] results in decreased expression of PROCA1 mRNA (PMID 25510870)
- [2,4,4'-trichlorobiphenyl co-treated with 2,5,2',5'-tetrachlorobiphenyl co-treated with 2,4,5,2',5'-pentachlorobiphenyl co-treated with 2,2',3',4,4',5-hexachlorobiphenyl co-treated with 2,4,5,2',4',5'-hexachlorobiphenyl co-treated with PCB 180] results in increased expression of PROKR2 mRNA (PMID 25510870)
- [2,4,4'-trichlorobiphenyl co-treated with 2,5,2',5'-tetrachlorobiphenyl co-treated with 2,4,5,2',5'-pentachlorobiphenyl co-treated with 2,2',3',4,4',5-hexachlorobiphenyl co-treated with 2,4,5,2',4',5'-hexachlorobiphenyl co-treated with PCB 180] results in increased expression of PRPF31 mRNA (PMID 25510870)
- [2,4,4'-trichlorobiphenyl co-treated with 2,5,2',5'-tetrachlorobiphenyl co-treated with 2,4,5,2',5'-pentachlorobiphenyl co-treated with 2,2',3',4,4',5-hexachlorobiphenyl co-treated with 2,4,5,2',4',5'-hexachlorobiphenyl co-treated with PCB 180] results in increased expression of PRR11 mRNA (PMID 25510870)
- [2,4,4'-trichlorobiphenyl co-treated with 2,5,2',5'-tetrachlorobiphenyl co-treated with 2,4,5,2',5'-pentachlorobiphenyl co-treated with 2,2',3',4,4',5-hexachlorobiphenyl co-treated with 2,4,5,2',4',5'-hexachlorobiphenyl co-treated with PCB 180] results in decreased expression of PRR32 mRNA (PMID 25510870)
- [2,4,4'-trichlorobiphenyl co-treated with 2,5,2',5'-tetrachlorobiphenyl co-treated with 2,4,5,2',5'-pentachlorobiphenyl co-treated with 2,2',3',4,4',5-hexachlorobiphenyl co-treated with 2,4,5,2',4',5'-hexachlorobiphenyl co-treated with PCB 180] results in increased expression of PRRG3 mRNA (PMID 25510870)
- [2,4,4'-trichlorobiphenyl co-treated with 2,5,2',5'-tetrachlorobiphenyl co-treated with 2,4,5,2',5'-pentachlorobiphenyl co-treated with 2,2',3',4,4',5-hexachlorobiphenyl co-treated with 2,4,5,2',4',5'-hexachlorobiphenyl co-treated with PCB 180] results in decreased expression of PRSS23 mRNA (PMID 25510870)
- [2,4,4'-trichlorobiphenyl co-treated with 2,5,2',5'-tetrachlorobiphenyl co-treated with 2,4,5,2',5'-pentachlorobiphenyl co-treated with 2,2',3',4,4',5-hexachlorobiphenyl co-treated with 2,4,5,2',4',5'-hexachlorobiphenyl co-treated with PCB 180] results in decreased expression of PRSS8 mRNA (PMID 25510870)
- [2,4,4'-trichlorobiphenyl co-treated with 2,5,2',5'-tetrachlorobiphenyl co-treated with 2,4,5,2',5'-pentachlorobiphenyl co-treated with 2,2',3',4,4',5-hexachlorobiphenyl co-treated with 2,4,5,2',4',5'-hexachlorobiphenyl co-treated with PCB 180] results in increased expression of PRTG mRNA (PMID 25510870)
- [2,4,4'-trichlorobiphenyl co-treated with 2,5,2',5'-tetrachlorobiphenyl co-treated with 2,4,5,2',5'-pentachlorobiphenyl co-treated with 2,2',3',4,4',5-hexachlorobiphenyl co-treated with 2,4,5,2',4',5'-hexachlorobiphenyl co-treated with PCB 180] results in decreased expression of PRUNE2 mRNA (PMID 25510870)
- [2,4,4'-trichlorobiphenyl co-treated with 2,5,2',5'-tetrachlorobiphenyl co-treated with 2,4,5,2',5'-pentachlorobiphenyl co-treated with 2,2',3',4,4',5-hexachlorobiphenyl co-treated with 2,4,5,2',4',5'-hexachlorobiphenyl co-treated with PCB 180] results in increased expression of PRX mRNA (PMID 25510870)
- [2,4,4'-trichlorobiphenyl co-treated with 2,5,2',5'-tetrachlorobiphenyl co-treated with 2,4,5,2',5'-pentachlorobiphenyl co-treated with 2,2',3',4,4',5-hexachlorobiphenyl co-treated with 2,4,5,2',4',5'-hexachlorobiphenyl co-treated with PCB 180] results in decreased expression of PSD mRNA (PMID 25510870)
- [2,4,4'-trichlorobiphenyl co-treated with 2,5,2',5'-tetrachlorobiphenyl co-treated with 2,4,5,2',5'-pentachlorobiphenyl co-treated with 2,2',3',4,4',5-hexachlorobiphenyl co-treated with 2,4,5,2',4',5'-hexachlorobiphenyl co-treated with PCB 180] results in decreased expression of PSD3 mRNA (PMID 25510870)
- [2,4,4'-trichlorobiphenyl co-treated with 2,5,2',5'-tetrachlorobiphenyl co-treated with 2,4,5,2',5'-pentachlorobiphenyl co-treated with 2,2',3',4,4',5-hexachlorobiphenyl co-treated with 2,4,5,2',4',5'-hexachlorobiphenyl co-treated with PCB 180] results in decreased expression of PSG28 mRNA (PMID 25510870)
- [2,4,4'-trichlorobiphenyl co-treated with 2,5,2',5'-tetrachlorobiphenyl co-treated with 2,4,5,2',5'-pentachlorobiphenyl co-treated with 2,2',3',4,4',5-hexachlorobiphenyl co-treated with 2,4,5,2',4',5'-hexachlorobiphenyl co-treated with PCB 180] results in increased expression of PSRC1 mRNA (PMID 25510870)
- [2,4,4'-trichlorobiphenyl co-treated with 2,5,2',5'-tetrachlorobiphenyl co-treated with 2,4,5,2',5'-pentachlorobiphenyl co-treated with 2,2',3',4,4',5-hexachlorobiphenyl co-treated with 2,4,5,2',4',5'-hexachlorobiphenyl co-treated with PCB 180] results in decreased expression of PTBP3 mRNA (PMID 25510870)
- [2,4,4'-trichlorobiphenyl co-treated with 2,5,2',5'-tetrachlorobiphenyl co-treated with 2,4,5,2',5'-pentachlorobiphenyl co-treated with 2,2',3',4,4',5-hexachlorobiphenyl co-treated with 2,4,5,2',4',5'-hexachlorobiphenyl co-treated with PCB 180] results in increased expression of PTCH2 mRNA (PMID 25510870)
- [2,4,4'-trichlorobiphenyl co-treated with 2,5,2',5'-tetrachlorobiphenyl co-treated with 2,4,5,2',5'-pentachlorobiphenyl co-treated with 2,2',3',4,4',5-hexachlorobiphenyl co-treated with 2,4,5,2',4',5'-hexachlorobiphenyl co-treated with PCB 180] results in decreased expression of PTGER3 mRNA (PMID 25510870)
- [2,4,5,2',5'-pentachlorobiphenyl co-treated with 2,4,5,2',4',5'-hexachlorobiphenyl co-treated with PCB 180] inhibits the reaction [Lipopolysaccharides results in increased expression of PTGS2 protein] (PMID 26141388)
- [2,4,5,2',5'-pentachlorobiphenyl co-treated with 2,4,5,2',4',5'-hexachlorobiphenyl] inhibits the reaction [Lipopolysaccharides results in increased expression of PTGS2 protein] (PMID 26141388)
- [2,4,5,2',5'-pentachlorobiphenyl co-treated with PCB 180] inhibits the reaction [Lipopolysaccharides results in increased expression of PTGS2 protein] (PMID 26141388)
- [2,4,4'-trichlorobiphenyl co-treated with 2,5,2',5'-tetrachlorobiphenyl co-treated with 2,4,5,2',5'-pentachlorobiphenyl co-treated with 2,2',3',4,4',5-hexachlorobiphenyl co-treated with 2,4,5,2',4',5'-hexachlorobiphenyl co-treated with PCB 180] results in decreased expression of PTK2B mRNA (PMID 25510870)
- [2,4,5,2',5'-pentachlorobiphenyl co-treated with 2,4,5,2',4',5'-hexachlorobiphenyl co-treated with PCB 180] results in increased expression of PTPN1 protein (PMID 24978599)
- [2,4,4'-trichlorobiphenyl co-treated with 2,5,2',5'-tetrachlorobiphenyl co-treated with 2,4,5,2',5'-pentachlorobiphenyl co-treated with 2,2',3',4,4',5-hexachlorobiphenyl co-treated with 2,4,5,2',4',5'-hexachlorobiphenyl co-treated with PCB 180] results in decreased expression of PTPN3 mRNA (PMID 25510870)
- [2,4,4'-trichlorobiphenyl co-treated with 2,5,2',5'-tetrachlorobiphenyl co-treated with 2,4,5,2',5'-pentachlorobiphenyl co-treated with 2,2',3',4,4',5-hexachlorobiphenyl co-treated with 2,4,5,2',4',5'-hexachlorobiphenyl co-treated with PCB 180] results in decreased expression of PTPN4 mRNA (PMID 25510870)
- [2,4,4'-trichlorobiphenyl co-treated with 2,5,2',5'-tetrachlorobiphenyl co-treated with 2,4,5,2',5'-pentachlorobiphenyl co-treated with 2,2',3',4,4',5-hexachlorobiphenyl co-treated with 2,4,5,2',4',5'-hexachlorobiphenyl co-treated with PCB 180] results in decreased expression of PTPRJ mRNA (PMID 25510870)
- [2,4,4'-trichlorobiphenyl co-treated with 2,5,2',5'-tetrachlorobiphenyl co-treated with 2,4,5,2',5'-pentachlorobiphenyl co-treated with 2,2',3',4,4',5-hexachlorobiphenyl co-treated with 2,4,5,2',4',5'-hexachlorobiphenyl co-treated with PCB 180] results in decreased expression of PTPRN2 mRNA (PMID 25510870)
- [2,4,4'-trichlorobiphenyl co-treated with 2,5,2',5'-tetrachlorobiphenyl co-treated with 2,4,5,2',5'-pentachlorobiphenyl co-treated with 2,2',3',4,4',5-hexachlorobiphenyl co-treated with 2,4,5,2',4',5'-hexachlorobiphenyl co-treated with PCB 180] results in increased expression of PTPRS mRNA (PMID 25510870)
- [2,4,4'-trichlorobiphenyl co-treated with 2,5,2',5'-tetrachlorobiphenyl co-treated with 2,4,5,2',5'-pentachlorobiphenyl co-treated with 2,2',3',4,4',5-hexachlorobiphenyl co-treated with 2,4,5,2',4',5'-hexachlorobiphenyl co-treated with PCB 180] results in decreased expression of PTPRU mRNA (PMID 25510870)
